2-Aminobutan-4-olide (cpd01873) in ModelSEED biochemistry

formula C4H8NO2, charge 1, mass 102.0; SMILES [NH3+]C1CCOC1=O; InChIKey QJPWUUJVYOJNMH-UHFFFAOYSA-O

Synonyms: 2(3H)-furanone, 3-aminodihydro-; 2-oxooxolan-3-aminium; 2-oxotetrahydrofuran-3-aminium; Homoserine lactone; Hsl; alpha-amino-gamma-butyrolactone; homoserine lactone; homoserinium lactone cation

KEGG C02926; MetaCyc HOMOSERINE-LACTONE; ChEBI 58093

Formed in:
- S-Adenosyl-L-methionine <=> 5-Methylthioadenosine + 2-Aminobutan-4-olide (rxn00129, EC 2.5.1.4)
- H2O + H+ + Acyl-homoserine-lactones <=> 2-Aminobutan-4-olide + Carboxylates (rxn18175, EC 3.5.1.97)
- H2O + AI-1 (Vibrio harveyi) <=> (R)-3-Hydroxybutanoate + 2-Aminobutan-4-olide (rxn18176, EC 3.5.1.97)
- H2O + AI-1-2 (Vibrio fischeri) <=> 2-Aminobutan-4-olide + octanoate (rxn18177, EC 3.5.1.97)
- H2O + N-(3-Oxohexanoyl)homoserine lactone <=> 3-Oxohexanoate + 2-Aminobutan-4-olide (rxn20825, EC 3.5.1.97)
- H2O + OOHL <=> 2-Aminobutan-4-olide + 3-oxooctanoate (rxn20826, EC 3.5.1.97)
- H+ [outside] + 2-Aminobutan-4-olide [inside] <=> H+ [inside] + 2-Aminobutan-4-olide [outside] (rxn29089)